Glycan: (GlcA)1 (L6dTal)1 (LFuc2Me)1 (LFuc2Me4NAc)1 (LRha)1
KEGG glycan G07730

[Properties]
- Mass: 847.8
- Composition: (GlcA)1 (L6dTal)1 (LFuc2Me)1 (LFuc2Me4NAc)1 (LRha)1

[Cross-references]
- CCSD
- GlyTouCan: G61726ZT
- JCGGDB: JCGG-STR013422
